MNXR196192: reaction in the MetaNetX namespace

Reaction: 1-(3,4-Dihydroxyphenyl)-1-decene-3,5-dione = 1-(4-Hydroxyphenyl)-1-decene-3,5-dione
Not balanced or not checked.
Compounds:
- 1-(3,4-Dihydroxyphenyl)-1-decene-3,5-dione (MNXM1370721; chebi:81310), C16H20O4, charge 0, SMILES CCCCC/C(O)=C/C(=O)/C=C/C1=CC(O)=C(O)C=C1
- 1-(4-Hydroxyphenyl)-1-decene-3,5-dione (MNXM1372204; chebi:81309), C16H20O3, charge 0, SMILES CCCCC/C(O)=C/C(=O)/C=C/C1=CC=C(O)C=C1

The same reaction in each source database:
- KEGG R08801: 1-(4-Hydroxyphenyl)-1-decene-3,5-dione <=> 1-(3,4-Dihydroxyphenyl)-1-decene-3,5-dione
